L-proline biosynthesis in Psychrobacter sp. (strain PRwf-1)

Class: Amino-acid biosynthesis

Sub-pathway: L-glutamate 5-semialdehyde from L-glutamate
Step 2 of 2: Gamma-glutamyl phosphate reductase, gene proA (PsycPRwf_2079), UniProt A5WH78, EC 1.2.1.41
  L-glutamate 5-semialdehyde + phosphate + NADP(+) = L-glutamyl 5-phosphate + NADPH + H(+) [RHEA:19541]
  Location: Cytoplasm
  Evidence for the pathway: by sequence model
